heme oxygenase (staphylobilin-producing)
Rhea reaction RHEA:37039

Enzyme classification: EC 1.14.99.48, heme oxygenase (staphylobilin-producing)
Equation: heme b + 5 AH2 + 4 O2 + 2 H(+) = delta-staphylobilin + Fe(2+) + formaldehyde + 5 A + 4 H2O
Participants:
- heme b [ferroheme b(2−)]: CHEBI:60344; formula C34H30FeN4O4, charge -2; SMILES C=CC1=C(C)C2=Cc3c(C=C)c(C)c4n3[Fe-2]35n6c(c(C)c(CCC(=O)[O-])c6=CC6=[N+]3C(=C4)C(C)=C6CCC(=O)[O-])=CC1=[N+]25
- 5 x AH2 [hydrogen donor]: CHEBI:17499; formula H2R, charge 0; SMILES [H]*[H]
- 4 x O2 [dioxygen]: CHEBI:15379; formula O2, charge 0; SMILES O=O
- 2 x H(+) [hydron]: CHEBI:15378; formula H, charge 1; SMILES [H+]
- delta-staphylobilin [5-oxo-δ-bilirubin(2−)]: CHEBI:74361; formula C33H32N4O7, charge -2; SMILES C=CC1=C(C)C(=O)N/C1=C\c1[nH]c(C(=O)c2[nH]c(/C=C3\NC(=O)C(C)=C3CCC(=O)[O-])c(CCC(=O)[O-])c2C)c(C=C)c1C
- Fe(2+) [iron(2+)]: CHEBI:29033; formula Fe, charge 2; SMILES [Fe+2]
- formaldehyde: CHEBI:16842; formula CH2O, charge 0; SMILES C=O
- 5 x A [hydrogen acceptor]: CHEBI:13193; formula R, charge 0; SMILES *
- 4 x H2O [water]: CHEBI:15377; formula H2O, charge 0; SMILES O
Reaction SMILES (left to right): C=CC1=C(C)/C2=C/C3=C(C=C)C(C)=C4/C=C5/C(C)=C(CCC(=O)[O-])C6=[N+]5[Fe-2]5(N43)N3C(=C6)C(CCC(=O)[O-])=C(C)/C3=C/C1=[N+]25.[H]*[H].[H]*[H].[H]*[H].[H]*[H].[H]*[H].O=O.O=O.O=O.O=O.[H+].[H+]>>C=CC1=C(C(=O)C2=C(C)C(CCC(=O)[O-])=C(/C=C3\NC(=O)C(C)=C3CCC(=O)[O-])N2)NC(/C=C2\NC(=O)C(C)=C2C=C)=C1C.[Fe+2].[H]C([H])=O.*.*.*.*.*.[H]O[H].[H]O[H].[H]O[H].[H]O[H]
Status: approved, chemically balanced.
Cross-references: MetaCyc RXN-14696; KEGG R10468

Enzymes curated in Swiss-Prot (25 proteins, 16 organisms):
- Staphylococcus aureus (strain N315): isdG, Heme oxygenase (staphylobilin-producing) 1 (Q7A649; by sequence model); isdI, Heme oxygenase (staphylobilin-producing) 2 (Q7A827; experimental; PMID:20180905)
- Staphylococcus aureus (strain NCTC 8325 / PS 47): isdG, Heme oxygenase (staphylobilin-producing) 1 (Q2FZE2; experimental; PMID:14570922); isdI, Heme oxygenase (staphylobilin-producing) 2 (Q2G1J2; experimental; PMID:14570922)
- Staphylococcus aureus (strain COL): isdG, Heme oxygenase (staphylobilin-producing) 1 (Q5HGU8; by sequence model); isdI, Heme oxygenase (staphylobilin-producing) 2 (Q5HJK5; by sequence model)
- Staphylococcus aureus (strain MRSA252): isdG, Heme oxygenase (staphylobilin-producing) 1 (Q6GHV0; by sequence model); isdI, Heme oxygenase (staphylobilin-producing) 2 (Q6GKE0; by sequence model)
- Staphylococcus aureus (strain MSSA476): isdG, Heme oxygenase (staphylobilin-producing) 1 (Q6GA79; by sequence model); isdI, Heme oxygenase (staphylobilin-producing) 2 (Q6GCW1; by sequence model)
- Staphylococcus aureus (strain MW2): isdI, Heme oxygenase (staphylobilin-producing) 2 (Q7A1Y8; by sequence model); isdG, Heme oxygenase (staphylobilin-producing) 1 (Q8NX62; by sequence model)
- Staphylococcus aureus (strain Mu3 / ATCC 700698): isdI, Heme oxygenase (staphylobilin-producing) (A7WXE5; by sequence model)
- Staphylococcus aureus (strain Mu50 / ATCC 700699): isdG, Heme oxygenase (staphylobilin-producing) 1 (Q99UW8; by sequence model); isdI, Heme oxygenase (staphylobilin-producing) 2 (Q99X56; by sequence model)
- Staphylococcus aureus (strain Newman): isdI, Heme oxygenase (staphylobilin-producing) 2 (A6QDF1; by sequence model); isdG, Heme oxygenase (staphylobilin-producing) 1 (A6QG37; by sequence model)
- Staphylococcus aureus (strain USA300 / TCH1516): isdG, Heme oxygenase (staphylobilin-producing) (A8Z1R5; by sequence model)
- Staphylococcus aureus (strain USA300): isdG, Heme oxygenase (staphylobilin-producing) 1 (Q2FHU5; by sequence model); isdI, Heme oxygenase (staphylobilin-producing) 2 (Q2FK96; by sequence model)
- Staphylococcus aureus (strain bovine RF122 / ET3-1): isdG, Heme oxygenase (staphylobilin-producing) (Q2YX89; by sequence model)
- Staphylococcus epidermidis (strain ATCC 12228 / FDA PCI 1200): isdG, Heme oxygenase (staphylobilin-producing) (Q8CRK4; by sequence model)
- Staphylococcus epidermidis (strain ATCC 35984 / DSM 28319 / BCRC 17069 / CCUG 31568 / BM 3577 / RP62A): isdG, Heme oxygenase (staphylobilin-producing) (Q5HM56; by sequence model)
- Staphylococcus haemolyticus (strain JCSC1435): isdG, Heme oxygenase (staphylobilin-producing) (Q4L849; by sequence model)
- Staphylococcus saprophyticus subsp. saprophyticus (strain ATCC 15305 / DSM 20229 / NCIMB 8711 / NCTC 7292 / S-41): isdG, Heme oxygenase (staphylobilin-producing) (Q49ZB8; by sequence model)

Literature: PMID:23600533, PMID:20180905
